# acetohydroxy acid isomeroreductase (2-dehydropantoate 2-reductase, PAN5, UniProt P38787)

Organism: Saccharomyces cerevisiae S288C
EC: 1.1.1.169
Copies in the complex: 4

## Function
Catalyzes the NADPH-dependent reduction of ketopantoate into pantoic acid.

## Reactions catalysed
2-dehydropantoate + NADPH + Hydrogen Ion => NADP + (R)-pantoate
(S)-2-Acetolactate + Hydrogen Ion + NADPH => NADP + (R)-2,3-Dihydroxy-isovalerate
(S)-2-Aceto-2-hydroxybutanoic acid + NADPH + Hydrogen Ion => NADP + (R) 2,3-Dihydroxy-3-methylvalerate